Hydroperoxyhydroxyeicosapentaenoates
====================================

SwissLipids class SLM:000508842.
Parent class: Eicosanoid derivatives
ChEBI: CHEBI:133653
Lipid structures in the class: 4